# SAP30
Organism: Homo sapiens

Complexes listed under this subunit:
HT_SC_Cluster19: SAP30, BCL2, ELL [Compleat]